Crosstalk between HIFs and mitochondrial dysfunctions in cancer development
The crosstalk between HIFs and mitochondrial dysfunctions in cancer development. Xingting Bao, et al. Cell Death Dis. 2021 Feb;12(2):215. PMC7910460, F4

HIFs have an effect on multiple mitochondrial functions, including mitochondrial oxidative capacity, OXPHOS, biogenesis, apoptosis, fission, and autophagy. HIF-1 activation downregulates mitochondrial oxidation by inhibiting ATGL-mediated lipolysis via HIG2, which leads to LD storage and subsequently declines mitochondrial FA oxidation under hypoxic conditions, and by inducing PDK, which inhibits PDH, thereby inhibiting the flow of pyruvate into the TCA cycle. HIF-1 also regulates mitochondrial redox by inducing mitochondrial serine catabolism and the production of NADPH. Furthermore, miR-210, which is upregulated by HIF-1, restrains expression of the Fe–S cluster assembly proteins ISCU-1 and ISCU-2, which further restricts mitochondrial ROS generation and induces a shift of energy metabolism from OXPHOS to glycolysis. HIF-1 stimulates the less active ETC components, including NDUFA4L2, COX4-1, COX4-2, complex I, and complex IV, to delay the electron transfer through the ETC, therefore blocking the accumulation of ROS and reducing ROS-mediated apoptosis. HIF-1α reduces mitochondrial biogenesis by targeting PGC-1α, MXI, and HEY1. Meanwhile, NPAS2 increases the expression of glycolytic genes by transcriptionally upregulating HIF-1α. HIF-1 also regulates apoptosis by promoting the formation of VDAC1-∆C from VDAC1. Mitochondrial fission, which results in the activation of mitochondria-associated apoptosis, is negatively regulated by the HIF/miR-125a/Mfn2 pathways during carcinogenesis. Mitochondrial proteins can also be inhibited by suppression of the mTORC1/p70SK/S6 signaling pathway via action of HIF-1α. HIF-1α also induces BNIP3 to promote mitochondrial autophagy.

Possible Homo sapiens genes, matched automatically to the figure's text: TG, PPARA, SHMT2, MIR210, NPAS2, MFN2, PINK1, HEY1, MXI1, VHL
Possible Mus musculus genes, matched automatically to the figure's text: Tg, fa, Ppara, Shmt2, Mir210, Npas2, Mfn2, Pink1, Hey1, Myc, Mxi1, Vhl
